MNXR185774: reaction in the MetaNetX namespace

Reaction: S-adenosyl-L-homocysteine (MNXM1102167) + H(+) (MNXM1) + crotonosine (MNXM818763) = S-adenosyl-L-methionine (MNXM1363767) + (4'R)-10',11'-dihydroxy-5'-azaspiro[cyclohexane-1,2'-tricyclo[6.3.1.04,12dodecane]-'(12'),2,5,8',10'-pentaen-4-one (MNXM818765)
Mass and charge balanced.
Compounds:
- S-adenosyl-L-homocysteine (MNXM1102167; chebi:57856), C14H20N6O5S, charge 0, SMILES NC1=NC=NC2=C1N=CN2[C@@H]1O[C@H](CSCC[C@H]([NH3+])C(=O)[O-])[C@@H](O)[C@H]1O
- H(+) (MNXM1; mnx:PROTON), H, charge 1, SMILES [H+]
- crotonosine (MNXM818763; metacycM:CPD-20726), C17H17NO3, charge 0, SMILES COC1=C(O)C=C2CCN[C@@H]3CC4(C=CC(=O)C=C4)C1=C23
- S-adenosyl-L-methionine (MNXM1363767; chebi:59789), C15H23N6O5S, charge 1, SMILES C[S+](CC[C@H]([NH3+])C(=O)[O-])C[C@H]1O[C@@H](N2C=NC3=C2N=CN=C3N)[C@H](O)[C@@H]1O
- (4'R)-10',11'-dihydroxy-5'-azaspiro[cyclohexane-1,2'-tricyclo[6.3.1.04,12dodecane]-'(12'),2,5,8',10'-pentaen-4-one (MNXM818765; metacycM:CPD-20729), C16H15NO3, charge 0, SMILES O=C1C=CC2(C=C1)C[C@H]1NCCC3=CC(O)=C(O)C2=C31
EC numbers: 2.1.1

The same reaction in each source database:
- MetaCyc RXN-19234: S-adenosyl-L-methionine + (4'R)-10',11'-dihydroxy-5'-azaspiro[cyclohexane-1,2'-tricyclo[6.3.1.04,12dodecane]-'(12'),2,5,8',10'-pentaen-4-one => S-adenosyl-L-homocysteine + H+ + crotonosine
- ModelSEED rxn44517: S-Adenosyl-L-methionine + (4'R)-10',11'-dihydroxy-5'-azaspiro[cyclohexane-1,2'-tricyclo[6.3.1.04,12]dodecane]-'(12'),2,5,8',10'-pentaen-4-one = S-Adenosyl-homocysteine + H+ + 5'-hydroxy-6'-methoxy-2',3',8',8a'-tetrahydro-1'H,4H-spiro[cyclohexa-2,5-diene-1,7'-cyclopenta[ij]isoquinolin]-4-one
